Relations of Homo sapiens SIRT6 in Comparative Toxicogenomics Database, through Pathway Commons
This database curates links between chemicals and genes. Its gene-to-gene pairs are inferred by rule, often only because both genes are linked to the same chemical, so the cited papers may not show a direct effect.

SIRT6 catalyses a step that precedes the step catalysed by GPX1 [PMID 8428933, 15184668, 36356655]; GPX2 [PMID 8428933, 36356655]; GSTP1 [PMID 15231573, 36356655]; GSTZ1 [PMID 1846734, 36356655]; MPO [PMID 34085520, 36356655]; SOD1 [PMID 19243126, 36356655]; SOD2 [PMID 22429591, 36356655].
SIRT6 changes the state of AKT1 [PMID 30296409, 36356655]; ALB [PMID 23246481, 36356655]; AMY1A [PMID 32714076, 36356655]; APP [PMID 22906069, 25211009, 36356655]; AS3MT [PMID 27721063, 36356655]; ATM [PMID 30296409, 36356655]; ATP7A [PMID 21242307, 36356655]; ATP7B [PMID 21242307, 36356655]; BECN1 [PMID 20525898, 36356655]; BID [PMID 15799720, 16157298, 16647178, 21431366, 36356655]; BRD4 [PMID 24759736, 36356655]; CASP3 [PMID 9989825, 10936186, 12672908, 14505808, 14753751, 15242773 and 34 more]; CASP7 [PMID 34077701, 36356655]; CASP9 [PMID 12626342, 15876423, 20878536, 25005833, 25108166, 29902531 and 3 more]; CAV1 [PMID 21705337, 25512378, 36356655]; CAVIN1 [PMID 21705337, 36356655]; CCL2 [PMID 18303122, 26766292, 33491125, 36356655]; CCL21 [PMID 33491125, 36356655]; CCL25 [PMID 33491125, 36356655]; CCL26 [PMID 33491125, 36356655]; CCL5 [PMID 21963154, 36356655]; CD59 [PMID 12361925, 17045307, 36356655]; CDH1 [PMID 18791180, 36356655]; CDH5 [PMID 24211779, 36356655]; CDKN1A [PMID 29486183, 36356655].
SIRT6 changes the state of CEBPB [PMID 9378980, 36356655]; CLU [PMID 21242307, 36356655]; CTNNB1 [PMID 24211779, 36356655]; CXCL1 [PMID 33491125, 36356655]; CXCL5 [PMID 33491125, 36356655]; CXCL6 [PMID 33491125, 36356655]; CXCL8 [PMID 8969274, 15337792, 19706323, 20302854, 20457211, 24759736 and 3 more]; CYCS [PMID 20525898, 36356655]; DKK4 [PMID 33491125, 36356655]; EDN1 [PMID 14623829, 20021702, 36356655]; EIF4E [PMID 9545260, 36356655]; EIF4EBP1 [PMID 9545260, 36356655]; FGF2 [PMID 8849686, 36356655]; FGFR1 [PMID 8849686, 36356655]; FN1 [PMID 15086456, 36356655]; HMGB1 [PMID 17513788, 36356655]; HMOX1 [PMID 21552291, 31216030, 36356655]; HPRT1 [PMID 7508562, 22539617, 36356655]; HSPA1A [PMID 17513788, 36356655]; ICAM1 [PMID 28214884, 36356655]; IKBKG [PMID 30296409, 36356655]; IL18 [PMID 18951874, 36356655]; IL1B [PMID 29274434, 36356655]; IL1R1 [PMID 16354686, 36356655]; IL22 [PMID 33491125, 36356655].
SIRT6 changes the state of IL6 [PMID 9378980, 10022265, 19457452, 19706323, 24759736, 26372664 and 4 more]; IL6ST [PMID 33491125, 36356655]; KEAP1 [PMID 25742418, 36356655]; LHB [PMID 33491125, 36356655]; MAP2K7 [PMID 28939911, 36356655]; MAP3K5 [PMID 28939911, 36356655]; MDM2 [PMID 21552291, 36356655]; MIF [PMID 33491125, 36356655]; MMP2 [PMID 15531749, 36356655]; MMP9 [PMID 15531749, 36356655]; MTOR [PMID 30296409, 36356655]; MYD88 [PMID 16354686, 36356655]; NFE2L2 [PMID 24866057, 29486183, 31216030, 36356655]; NFKB1 [PMID 9378980, 9973483, 10022265, 11961005, 36356655]; NFKBIA [PMID 21347231, 36356655]; NOS3 [PMID 19105596, 36356655]; NOTCH1 [PMID 25108166, 36356655]; PARP1 [PMID 14505808, 15228596, 15876423, 18977016, 19557877, 19815691 and 12 more]; PIK3C3 [PMID 20525898, 36356655]; PTK2 [PMID 11181820, 11329530, 12177198, 12472888, 12642403, 14505808 and 49 more]; RELA [PMID 9378980, 9973483, 10022265, 11961005, 24759736, 36356655]; SELE [PMID 28214884, 36356655]; SIRT1 [PMID 25512378, 36356655]; SOD1 [PMID 15096637, 15620721, 31162603, 36356655]; SP1 [PMID 19105596, 36356655].
SIRT6 changes the state of SPP1 [PMID 33491125, 36356655]; SREBF2 [PMID 18032389, 36356655]; TNF [PMID 7539275, 11726202, 19926933, 23691207, 26766292, 31332898 and 1 more]; TNFRSF1A [PMID 15550384, 33491125, 36356655]; TNFSF13B [PMID 33491125, 36356655]; TP53 [PMID 15242773, 21552291, 36356655]; TRAF6 [PMID 16354686, 36356655]; VCAM1 [PMID 28214884, 36356655]; VDAC1 [PMID 20937774, 28343033, 36356655]; VDAC2 [PMID 29229420, 36356655]; VEGFA [PMID 19910455, 36356655]; XBP1 [PMID 23885834, 36356655].
SIRT6 controls consumption of diaziquone [PMID 36356655]; diquat [PMID 36356655]; paraquat [PMID 36356655].
SIRT6 controls expression of ABCA1 [PMID 33952798]; CCL2 [PMID 33952798]; IL6 [PMID 33952798]; TNF [PMID 33952798].
SIRT6 controls production of hydrogen peroxide [PMID 36356655].
SIRT6 has its expression controlled by PARP1 [PMID 25533949].
SIRT6 has its state changed by NFE2L2 [PMID 31216030].
SIRT6 is affected by 6-chloro-2,3,4,9-tetrahydro-1H-carbazole-1-carboxamide [PMID 26518726]; Copper [PMID 24690739]; FR900359 [PMID 37730182]; N(alpha)-methyl-L-tryptophan [PMID 31054353]; NORCANTHARIDIN [PMID 34272796]; Resveratrol [PMID 25533949]; acrylamide [PMID 32763439]; aristolochic acid A [PMID 33212167]; asbestos [PMID 17297452]; cisplatin [PMID 31153982]; copper(II) oxide [PMID 22077320]; copper(II) sulfate [PMID 19549813]; curcumin [PMID 33952798]; disulfiram [PMID 24690739]; hesperetin [PMID 31153982]; hydrogen peroxide [PMID 36356655]; ozone [PMID 35430440]; paclitaxel [PMID 34272796]; paraquat [PMID 31216030]; testosterone [PMID 33359661].
SIRT6 is in a complex with HMOX1.